trans-2-Enoyl-OPC6-CoA (cpd15048) in ModelSEED biochemistry

formula C37H54N7O18P3S, charge -4, mass 1010.0; SMILES CC/C=C\C[C@@H]1C(=O)CC[C@@H]1CCC/C=C/C(=O)SCCNC(=O)CCNC(=O)[C@H](O)C(C)(C)COP(=O)([O-])OP(=O)([O-])OC[C@H]1O[C@@H](n2cnc3c(N)ncnc32)[C@H](O)[C@@H]1OP(=O)([O-])[O-]; InChIKey IEENEQSEOWXDQK-DIOAFZBUSA-J

KEGG C16332

Formed in:
- 3-Hydroxy-OPC6-CoA <=> H2O + trans-2-Enoyl-OPC6-CoA (rxn07683, EC 4.2.1.17, 4.2.1.74)
Consumed in:
- FADH2 + trans-2-Enoyl-OPC6-CoA => FAD + OPC6-CoA (rxn07682, EC 1.3.3.6)